Ortholog: PPM family protein phosphatase
KEGG ortholog K20074
Symbol: prpC, phpP
EC: 3.1.3.16

Functional classification:
- KEGG Orthology (KO) > Brite Hierarchies > Protein families: metabolism > Protein phosphatases and associated proteins
- Enzymes > 3. Hydrolases > 3.1  Acting on ester bonds > 3.1.3  Phosphoric-monoester hydrolases > 3.1.3.16  protein-serine/threonine phosphatase
- Protein phosphatases and associated proteins > Protein serine/threonine phosphatases > Mg2+- or Mn2+- dependent protein phosphatases (PPMs) > PPM1 phosphatases (PP2C)

Genes in model organisms:
- Bacillus subtilis subsp. subtilis 168: prpC
- Mycobacterium tuberculosis H37Rv: pstP
- Synechocystis sp. PCC 6803: sll1771

Cross-references:
- COG: COG0631
- GO: 0004722

References:
- Obuchowski M et al. Characterization of PrpC from Bacillus subtilis, a member of the PPM phosphatase family. J Bacteriol 182:5634-8 (2000) doi:10.1128/JB.182.19.5634-5638.2000
- Beilharz K et al. Control of cell division in Streptococcus pneumoniae by the conserved Ser/Thr protein kinase StkP. Proc Natl Acad Sci U S A 109:E905-13 (2012) doi:10.1073/pnas.1119172109
